# ferm domain
Organism: Homo sapiens
Source: HGNC, functional category of intercellular communication
Parent category: intracellular intercellular related

Members (50):
- EPB41, EPB41L1, EPB41L2, EPB41L3, EPB41L4A, EPB41L4B, EPB41L5, EZR, FARP1, FARP2, FERMT1, FERMT2, FERMT3, FRMD1, FRMD3, FRMD4A, FRMD4B, FRMD5, FRMD6, FRMD7, FRMD8, FRMPD1, FRMPD2, FRMPD3, FRMPD4, JAK1, JAK2, KRIT1, MSN, MYLIP, MYO10, MYO15A, MYO15B, MYO7A, MYO7B, NF2, PLEKHH1, PLEKHH2, PLEKHH3, PTK2, PTK2B, PTPN13, PTPN14, PTPN21, PTPN3, PTPN4, RDX, TLN1, TLN2, TYK2